LSM2 (SGD:S000000122)
GO-CAM causal activity model. Organism: Saccharomyces cerevisiae S288C.

Annotated activities:
- LSM2 acts in mRNA splicing, via spliceosome [PMID 10377396]
Other statements:
- LSM2 (contributes to RNA binding) [PMID 15075370]
- LSM2 (located in P-body) [PMID 18611963]
- LSM2 (located in cytoplasm) [PMID 22842922]
- LSM2 (located in nucleolus) [PMID 15075370]
- LSM2 (located in nucleus) [PMID 22842922]
- LSM2 (part of Lsm1-7-Pat1 complex) [PMID 24139796]
- LSM2 (part of U4/U6 x U5 tri-snRNP complex) [PMID 10377396]
- LSM2 (part of U6 snRNP) [PMID 10369684]
- LSM2 (part of sno(s)RNA-containing ribonucleoprotein complex) [PMID 15075370]